norfluorocurarine (cpd48262) in ModelSEED biochemistry

formula C19H21N2O, charge 1, mass 293.388; SMILES C/C=C1/C[NH+]2CC[C@]34C(=C(C=O)[C@H]1C[C@H]23)Nc1ccccc14; InChIKey VFUITWPFKLGEQA-UQZDHWHBSA-O

MetaCyc CPD-24090

Formed in:
- H2O + dehydropreakuammicine <=> CO2 + Methanol + norfluorocurarine (rxn59426)
Consumed in:
- 2 NADPH + O2 + 2 H+ + norfluorocurarine => H2O + 2 NADP + Wieland-Gumlich aldehyde (rxn59445)